One subsystem of iJR904, a genome-scale metabolic model of Escherichia coli str. K-12 substr. MG1655: 80 reactions and 64 genes.

reaction | equation | compartment | EC | gene rule | PMID
D-alanine-D-alanine ligase (reversible) | 2 D-Alanine + ATP ⇌ ADP + D-Alanyl-D-alanine + H+ + Phosphate | cytosol | 6.3.2.4 | ddlA [b0381] or ddlB [b0092] | -
UDP-N-acetylmuramoyl-L-alanyl-D-glutamyl-meso-2,6-diaminopimeloyl-D-alanyl-D-alanine synthetase | D-Alanyl-D-alanine + ATP + UDP-N-acetylmuramoyl-L-alanyl-D-gamma-glutamyl-meso-2,6-diaminopimelate → ADP + H+ + Phosphate + UDP-N-acetylmuramoyl-L-alanyl-D-glutamyl-meso-2,6-diaminopimeloyl-D-alanyl-D-alanine | cytosol | 6.3.2.10 | murF [b0086] | -
Phospho-N-acetylmuramoyl-pentapeptide-transferase (meso-2,6-diaminopimelate) | Undecaprenyl phosphate + UDP-N-acetylmuramoyl-L-alanyl-D-glutamyl-meso-2,6-diaminopimeloyl-D-alanyl-D-alanine → Undecaprenyl-diphospho-N-acetylmuramoyl-L-alanyl-D-glutamyl-meso-2,6-diaminopimeloyl-D-alanyl-D-alanine + UMP | cytosol | 2.7.8.13 | mraY [b0087] | -
UDP-N-acetylglucosamine-N-acetylmuramyl-(pentapeptide)pyrophosphoryl-undecaprenol N-acetylglucosamine transferase | UDP-N-acetyl-D-glucosamine + Undecaprenyl-diphospho-N-acetylmuramoyl-L-alanyl-D-glutamyl-meso-2,6-diaminopimeloyl-D-alanyl-D-alanine → H+ + Undecaprenyl-diphospho-N-acetylmuramoyl-(N-acetylglucosamine)-L-ala-D-glu-meso-2,6-diaminopimeloyl-D-ala-D-ala + UDP | cytosol | 2.4.1.227 | murG [b0090] | -
Peptidoglycan subunit synthesis | Undecaprenyl-diphospho-N-acetylmuramoyl-(N-acetylglucosamine)-L-ala-D-glu-meso-2,6-diaminopimeloyl-D-ala-D-ala → H+ + Peptidoglycan subunit of Escherichia coli + Undecaprenyl diphosphate | cytosol | - | - | -
Undecaprenyl-diphosphatase | H2O + Undecaprenyl diphosphate → H+ + Phosphate + Undecaprenyl phosphate | cytosol | - | - | -
UDP-N-acetylglucosamine:undecaprenylphosphate N-acetylglucosamine -1-phosphate transferase | UDP-N-acetyl-D-glucosamine + Undecaprenyl phosphate → UMP + Undecaprenyl diphospho N-acetyl-glucosamine | cytosol | - | wecA [b3784] | -
UDP-N-acetyl-D-mannosaminuronic acid transferase | UDP-N-acetyl-D-mannosaminouronate + Undecaprenyl diphospho N-acetyl-glucosamine → H+ + UDP + Undecaprenyl-diphospho-N-acetylglucosamine-N-acetylmannosaminuronate | cytosol | 2.4.1.180 | rffM [b3794] | -
DTDP-N-4-acetamido-4,6-dideoxy-D-galactose transferase | DTDP-4-acetamido-4,6-dideoxy-D-galactose + Undecaprenyl-diphospho-N-acetylglucosamine-N-acetylmannosaminuronate → DTDP + H+ + Undecaprenyl-diphospho N-acetylglucosamine-N-acetylmannosaminuronate-N-acetamido-4,6-dideoxy-D-galactose | cytosol | 2.4.1.325 | wzyE [b3793] | -
ECA polymerization (Ecoli) | Undecaprenyl-diphospho N-acetylglucosamine-N-acetylmannosaminuronate-N-acetamido-4,6-dideoxy-D-galactose → Enterobacterial common antigen polysaccharide (Ecoli) + H+ + Undecaprenyl diphosphate | cytosol | - | - | -
Glucosamine-1-phosphate N-acetyltransferase | Acetyl-CoA + D-Glucosamine 1-phosphate → N-Acetyl-D-glucosamine 1-phosphate + CoA + H+ | cytosol | 2.3.1.4, 2.3.1.157 | glmU [b3730] | -
UDP-N-acetylglucosamine diphosphorylase | N-Acetyl-D-glucosamine 1-phosphate + H+ + UTP → Diphosphate + UDP-N-acetyl-D-glucosamine | cytosol | 2.7.7.23 | glmU [b3730] | -
UDP-N-acetylglucosamine 2-epimerase | UDP-N-acetyl-D-glucosamine → UDP-N-acetyl-D-mannosamine | cytosol | 5.1.3.14 | wecB [b3786] | -
UDP-N-acetyl-D-mannosamine oxidoreductase | H2O + 2 NAD+ + UDP-N-acetyl-D-mannosamine → 3 H+ + 2 NADH + UDP-N-acetyl-D-mannosaminouronate | cytosol | 1.1.1.336 | wecC [b3787] | -
UDP-N-acetylglucosamine acyltransferase | (R)-3-Hydroxytetradecanoyl-[acyl-carrier protein] + UDP-N-acetyl-D-glucosamine ⇌ Acyl carrier protein + UDP-3-O-(3-hydroxytetradecanoyl)-N-acetylglucosamine | cytosol | 2.3.1.129 | lpxA [b0181] | -
Acyl-[acyl-carrier-protein] synthetase (n-C14:0) | Acyl carrier protein + ATP + Tetradecanoate (n-C14:0) → AMP + Myristoyl-ACP (n-C14:0ACP) + Diphosphate | cytosol | 6.2.1.20 | aas [b2836] | -
Endotoxin Synthesis (myristoyl transferase) | KDO(2)-lipid IV(A) with laurate + Myristoyl-ACP (n-C14:0ACP) → Acyl carrier protein + KDO(2)-lipid (A) | cytosol | 2.3.1.243 | lpxM [b1855] | -
Acyl-[acyl-carrier-protein] synthetase  (n-C14:1) | Acyl carrier protein + ATP + Tetradecenoate (n-C14:1) → AMP + Diphosphate + Cis-tetradec-7-enoyl-[acyl-carrier protein] (n-C14:1) | cytosol | 6.2.1.20 | aas [b2836] | -
Acyl-[acyl-carrier-protein] synthetase  (n-C16:0) | Acyl carrier protein + ATP + Hexadecanoate (n-C16:0) → AMP + Palmitoyl-ACP (n-C16:0ACP) + Diphosphate | cytosol | 6.2.1.20 | aas [b2836] | -
Acyl-[acyl-carrier-protein] synthetase  (n-C16:1) | Acyl carrier protein + ATP + Hexadecenoate (n-C16:1) → AMP + Cis-hexadec-9-enoyl-[acyl-carrier protein] (n-C16:1) + Diphosphate | cytosol | - | aas [b2836] | -
Endotoxin Synthesis (palmitoleoyl ACP) | Cis-hexadec-9-enoyl-[acyl-carrier protein] (n-C16:1) + KDO(2)-lipid IV(A) → Acyl carrier protein + KDO(2)-lipid IV(A) with palmitoleoyl | cytosol | - | lpxP [b2378] | -
Acyl-[acyl-carrier-protein] synthetase  (n-C18:1) | Acyl carrier protein + ATP + Octadecenoate (n-C18:1) → AMP + Cis-octadec-11-enoyl-[acyl-carrier protein] (n-C18:1) + Diphosphate | cytosol | - | aas [b2836] | -
Endotoxin Synthesis (myristoyl transferase) | KDO(2)-lipid IV(A) with palmitoleoyl + Myristoyl-ACP (n-C14:0ACP) → Acyl carrier protein + Cold adapted KDO(2)-lipid (A) | cytosol | - | lpxM [b1855] | -
Lipopolysaccharide synthesis (Ecoli) | 3 ADP-L-glycero-D-manno-heptose + 2 CDPethanolamine + 3 CMP-3-deoxy-D-manno-octulosonate + KDO(2)-lipid (A) + 2 UDPglucose → 3 ADP + 2 CDP + 3 CMP + 10 H+ + Lipopolysaccharide (Ecoli) + 2 UDP | cytosol | - | waaL [b3622] and waaJ [b3626] and waaG [b3631] and waaO [b3627] and waaC [b3621] and waaF [b3620] | -
UDP-3-O-acetylglucosamine deacetylase | H2O + UDP-3-O-(3-hydroxytetradecanoyl)-N-acetylglucosamine → Acetate + UDP-3-O-(3-hydroxytetradecanoyl)-D-glucosamine | cytosol | 3.5.1.108 | lpxC [b0096] | -
UDP-3-O-(3-hydroxymyristoyl)glucosamine acyltransferase | (R)-3-Hydroxytetradecanoyl-[acyl-carrier protein] + UDP-3-O-(3-hydroxytetradecanoyl)-D-glucosamine → Acyl carrier protein + H+ + UDP-2,3-bis(3-hydroxytetradecanoyl)glucosamine | cytosol | 2.3.1.191 | lpxD [b0179] | -
Lipid A disaccaride synthase | 2,3-Bis(3-hydroxytetradecanoyl)-beta-D-glucosaminyl 1-phosphate + UDP-2,3-bis(3-hydroxytetradecanoyl)glucosamine → H+ + Lipid A Disaccharide + UDP | cytosol | 2.4.1.182 | lpxB [b0182] | -
Tetraacyldisaccharide 4'kinase | ATP + Lipid A Disaccharide → ADP + H+ + 2,3,2'3'-Tetrakis(beta-hydroxymyristoyl)-D-glucosaminyl-1,6-beta-D-glucosamine 1,4'-bisphosphate | cytosol | 2.7.1.130 | lpxK [b0915] | -
3-deoxy-D-manno-octulosonic acid transferase | CMP-3-deoxy-D-manno-octulosonate + 2,3,2'3'-Tetrakis(beta-hydroxymyristoyl)-D-glucosaminyl-1,6-beta-D-glucosamine 1,4'-bisphosphate → CMP + H+ + KDO-lipid IV(A) | cytosol | 2.4.99.12 | waaA [b3633] | -
3-deoxy-D-manno-octulosonic acid transferase | CMP-3-deoxy-D-manno-octulosonate + KDO-lipid IV(A) → CMP + H+ + KDO(2)-lipid IV(A) | cytosol | 2.4.99.13 | waaA [b3633] | -
Endotoxin Synthesis (lauroyl transferase) | Dodecanoyl-ACP (n-C12:0ACP) + KDO(2)-lipid IV(A) → Acyl carrier protein + KDO(2)-lipid IV(A) with laurate | cytosol | 2.3.1.241 | lpxL [b1054] | -
UDP-sugar hydrolase | H2O + UDP-2,3-bis(3-hydroxytetradecanoyl)glucosamine → 2 H+ + 2,3-Bis(3-hydroxytetradecanoyl)-beta-D-glucosaminyl 1-phosphate + UMP | cytosol | 3.6.1.54 | ushA [b0480] | -
UDP-N-acetylglucosamine 1-carboxyvinyltransferase | Phosphoenolpyruvate + UDP-N-acetyl-D-glucosamine → Phosphate + UDP-N-acetyl-3-O-(1-carboxyvinyl)-D-glucosamine | cytosol | 2.5.1.7 | murA [b3189] | -
UDP-N-acetylenolpyruvoylglucosamine reductase | H+ + NADPH + UDP-N-acetyl-3-O-(1-carboxyvinyl)-D-glucosamine → NADP+ + UDP-N-acetylmuramate | cytosol | 1.3.1.98 | murB [b3972] | -
UDP-N-acetylmuramoyl-L-alanine synthetase | L-Alanine + ATP + UDP-N-acetylmuramate → ADP + H+ + Phosphate + UDP-N-acetylmuramoyl-L-alanine | cytosol | 6.3.2.8 | murC [b0091] | -
UDP-N-acetylmuramoyl-L-alanyl-D-glutamate synthetase | ATP + D-Glutamate + UDP-N-acetylmuramoyl-L-alanine → ADP + H+ + Phosphate + UDP-N-acetylmuramoyl-L-alanyl-D-glutamate | cytosol | 6.3.2.9 | murD [b0088] | -
UDP-N-acetylmuramoyl-L-alanyl-D-glutamyl-meso-2,6-diaminopimelate synthetase | Meso-2,6-Diaminoheptanedioate + ATP + UDP-N-acetylmuramoyl-L-alanyl-D-glutamate → ADP + H+ + Phosphate + UDP-N-acetylmuramoyl-L-alanyl-D-gamma-glutamyl-meso-2,6-diaminopimelate | cytosol | 6.3.2.13 | murE [b0085] | -
Glucose-1-phosphate thymidylyltransferase | DTTP + D-Glucose 1-phosphate + H+ → DTDPglucose + Diphosphate | cytosol | 2.7.7.24 | rffH [b3789] or rfbA [b2039] | -
DTDPglucose 4,6-dehydratase | DTDPglucose → DTDP-4-dehydro-6-deoxy-D-glucose + H2O | cytosol | 4.2.1.46 | rfbB [b2041] or rffG [b3788] | -
DTDP-4-amino-4,6-dideoxy-D-glucose transaminase | DTDP-4-dehydro-6-deoxy-D-glucose + L-Glutamate → 2-Oxoglutarate + DTDP-4-amino-4,6-dideoxy-D-galactose | cytosol | 2.6.1.59 | wecE [b3791] | -
DTDP-4-amino-4,6-dideoxy-D-glucose acetyltransferase | Acetyl-CoA + DTDP-4-amino-4,6-dideoxy-D-galactose → CoA + DTDP-4-acetamido-4,6-dideoxy-D-galactose + H+ | cytosol | 2.3.1.210 | rffC [b3790] | -
DTDP-4-dehydrorhamnose 3,5-epimerase | DTDP-4-dehydro-6-deoxy-D-glucose → DTDP-4-dehydro-6-deoxy-L-mannose | cytosol | 5.1.3.13 | rfbC [b2038] | -
DTDP-4-dehydrorhamnose reductase | DTDP-4-dehydro-6-deoxy-L-mannose + H+ + NADPH → DTDP-L-rhamnose + NADP+ | cytosol | 1.1.1.133 | rfbD [b2040] | -
UTP-glucose-1-phosphate uridylyltransferase (irreversible) | D-Glucose 1-phosphate + H+ + UTP → Diphosphate + UDPglucose | cytosol | 2.7.7.9, 2.7.7.64 | galU [b1236] or galF [b2042] | -
UDPglucose 6-dehydrogenase | H2O + 2 NAD+ + UDPglucose → 3 H+ + 2 NADH + UDP-D-glucuronate | cytosol | 1.1.1.22 | ugd [b2028] | -
Glutamine-fructose-6-phosphate transaminase | D-Fructose 6-phosphate + L-Glutamine → D-Glucosamine 6-phosphate + L-Glutamate | cytosol | 2.6.1.16 | glmS [b3729] | -
Phosphoglucosamine mutase | D-Glucosamine 1-phosphate ⇌ D-Glucosamine 6-phosphate | cytosol | 5.4.2.10 | glmM [b3176] | -
Glutamate racemase | D-Glutamate ⇌ L-Glutamate | cytosol | 5.1.1.3 | murI [b3967] | -
Glycerophosphodiester phosphodiesterase (Glycerophosphoserine) | Glycerophosphoserine + H2O → Glycerol 3-phosphate + H+ + L-Serine | cytosol | 3.1.4.46 | glpQ [b2239] | -
Glycerophosphodiester phosphodiesterase (Glycerophosphoinositol) | Sn-Glycero-3-phospho-1-inositol + H2O → Glycerol 3-phosphate + H+ + Myo-Inositol | cytosol | 3.1.4.44 | glpQ [b2239] | -
3-deoxy -D-manno-octulosonic -acid 8-phosphate synthase | D-Arabinose 5-phosphate + H2O + Phosphoenolpyruvate → 3-Deoxy-D-manno-octulosonate 8-phosphate + Phosphate | cytosol | 2.5.1.55 | kdsA [b1215] | -
3-deoxy-manno-octulosonate-8-phosphatase | H2O + 3-Deoxy-D-manno-octulosonate 8-phosphate → 3-Deoxy-D-manno-2-octulosonate + Phosphate | cytosol | 3.1.3.45 | - | -
3-deoxy-manno-octulosonate cytidylyltransferase | CTP + 3-Deoxy-D-manno-2-octulosonate → CMP-3-deoxy-D-manno-octulosonate + Diphosphate | cytosol | 2.7.7.38 | kdsB [b0918] | -
Myo-inositol 1-phosphatase | H2O + 1D-myo-Inositol 1-phosphate → Myo-Inositol + Phosphate | cytosol | 3.1.3.25 | suhB [b2533] | -
Mannose-1-phosphate guanylyltransferase (GDP) | GDP + H+ + D-Mannose 1-phosphate → GDP-D-mannose + Phosphate | cytosol | 2.7.7.22 | cpsB [b2049] | -
GDP-D-mannose dehydratase | GDP-D-mannose → GDP-4-dehydro-6-deoxy-D-mannose + H2O | cytosol | 4.2.1.47 | gmd [b2053] | -
GDP-4-dehydro-6-deoxy-D-mannose epimerase | GDP-4-dehydro-6-deoxy-D-mannose → GDP-4-oxo-L-fucose | cytosol | 5 | fcl [b2052] | -
GDP-4-oxo-L-fucose reductase | GDP-4-oxo-L-fucose + H+ + NADPH → GDP-L-fucose + NADP+ | cytosol | 1.1.1.271 | fcl [b2052] | -
Phospholipase A (phosphatidylglycerol) | H2O + 0.02 Phosphatidylglycerol (Ecoli) → 0.02 Acyl-glycerophosphoglycerol (E.coli) + H+ + 0.36 Hexadecanoate (n-C16:0) + 0.07 Hexadecenoate (n-C16:1) + 0.5 Octadecenoate (n-C18:1) + 0.02 Tetradecanoate (n-C14:0) + 0.05 Tetradecenoate (n-C14:1) | cytosol | - | pldA [b3821] | -
Lysophospholipase L (acyl-glycerophosphoglycerol) | 0.02 Acyl-glycerophosphoglycerol (E.coli) + H2O → Glycerophosphoglycerol + H+ + 0.36 Hexadecanoate (n-C16:0) + 0.07 Hexadecenoate (n-C16:1) + 0.5 Octadecenoate (n-C18:1) + 0.02 Tetradecanoate (n-C14:0) + 0.05 Tetradecenoate (n-C14:1) | cytosol | - | pldB [b3825] | -
Glycerophosphodiester phosphodiesterase (Glycerophosphoglycerol) | Glycerophosphoglycerol + H2O → Glycerol 3-phosphate + Glycerol + H+ | cytosol | 3.1.4.46 | glpQ [b2239] | -
Lysophospholipase L (acyl transfer to phosphatidylglycerol) | 0.02 Acyl-glycerophosphoglycerol (E.coli) + 0.02 Phosphatidylglycerol (Ecoli) → 0.02 Acyl phosphatidylglycerol (E.coli) + Glycerophosphoglycerol | cytosol | - | pldB [b3825] | -
Phosphlipase A (phosphatidylethanolamine) | H2O + 0.02 Phosphatidylethanolamine (ecoli) → 0.02 Acyl-glycerophosphoethanolamine (E.coli) + H+ + 0.36 Hexadecanoate (n-C16:0) + 0.07 Hexadecenoate (n-C16:1) + 0.5 Octadecenoate (n-C18:1) + 0.02 Tetradecanoate (n-C14:0) + 0.05 Tetradecenoate (n-C14:1) | cytosol | - | pldA [b3821] | -
Lysophospholipase L (acyl-glycerophosphoethanolamine) | 0.02 Acyl-glycerophosphoethanolamine (E.coli) + H2O → Sn-Glycero-3-phosphoethanolamine + H+ + 0.36 Hexadecanoate (n-C16:0) + 0.07 Hexadecenoate (n-C16:1) + 0.5 Octadecenoate (n-C18:1) + 0.02 Tetradecanoate (n-C14:0) + 0.05 Tetradecenoate (n-C14:1) | cytosol | - | pldB [b3825] | -
Glycerophosphodiester phosphodiesterase (Glycerophosphoethanolamine) | Sn-Glycero-3-phosphoethanolamine + H2O → Ethanolamine + Glycerol 3-phosphate + H+ | cytosol | 3.1.4.46, 3.1.4.2 | glpQ [b2239] | -
Ethanolamine ammonia-lyase | Ethanolamine → Acetaldehyde + Ammonium | cytosol | 4.3.1.7 | eutB [b2441] and eutC [b2440] | -
Lysophospholipase L (acyl transfer to phosphatidylglycerol) | 0.02 Acyl-glycerophosphoethanolamine (E.coli) + 0.02 Phosphatidylglycerol (Ecoli) → 0.02 Acyl phosphatidylglycerol (E.coli) + Sn-Glycero-3-phosphoethanolamine | cytosol | - | pldB [b3825] | -
Phospholipase A (phosphatidylcholine) | H2O + 0.02 Phosphatidylcholine (E.coli) → 0.02 Acyl-glycerophosphocholine + H+ + 0.36 Hexadecanoate (n-C16:0) + 0.07 Hexadecenoate (n-C16:1) + 0.5 Octadecenoate (n-C18:1) + 0.02 Tetradecanoate (n-C14:0) + 0.05 Tetradecenoate (n-C14:1) | cytosol | - | pldA [b3821] | -
Lysophospholipase L (acyl-glycerophosphocholine) | 0.02 Acyl-glycerophosphocholine + H2O → Sn-Glycero-3-phosphocholine + H+ + 0.36 Hexadecanoate (n-C16:0) + 0.07 Hexadecenoate (n-C16:1) + 0.5 Octadecenoate (n-C18:1) + 0.02 Tetradecanoate (n-C14:0) + 0.05 Tetradecenoate (n-C14:1) | cytosol | - | pldB [b3825] | -
Glycerophosphodiester phosphodiesterase (Glycerophosphocholine) | Sn-Glycero-3-phosphocholine + H2O → Choline + Glycerol 3-phosphate + H+ | cytosol | 3.1.4.46, 3.1.4.2 | glpQ [b2239] | -
Lysophospholipase L (acyl transfer to phosphatidylglycerol) | 0.02 Acyl-glycerophosphocholine + 0.02 Phosphatidylglycerol (Ecoli) → 0.02 Acyl phosphatidylglycerol (E.coli) + Sn-Glycero-3-phosphocholine | cytosol | - | pldB [b3825] | -
Ethanolamine phosphotransferase | CMP + H+ + 0.02 Phosphatidylethanolamine (ecoli) ⇌ 0.02 1,2-Diacylglycerol (E.coli) + CDPethanolamine | cytosol | 2.7.8.1 | - | -
Diacylglycerol kinase | 0.02 1,2-Diacylglycerol (E.coli) + ATP → ADP + H+ + 0.02 Phosphatidate (E.coli) | cytosol | - | dgkA [b4042] | -
Phosphatidate phosphatase | H2O + 0.02 Phosphatidate (E.coli) → 0.02 1,2-Diacylglycerol (E.coli) + Phosphate | cytosol | - | - | -
UDPgalactopyranose mutase | UDPgalactose → UDP-D-galacto-1,4-furanose | cytosol | 5.4.99.9 | glf [b2036] | -
Sedoheptulose 7-phosphate isomerase | Sedoheptulose 7-phosphate → D-Glycero-D-manno-heptose 7-phosphate | cytosol | 5.3.1.28 | gmhA [b0222] | -
D-glycero-D-manno-heptose 7-phosphate kinase | ATP + D-Glycero-D-manno-heptose 7-phosphate → ADP + D-Glycero-D-manno-heptose 1,7-bisphosphate + H+ | cytosol | - | hldE [b3052] | -
D-glycero-D-manno-heptose 1,7-bisphosphate phosphatase | D-Glycero-D-manno-heptose 1,7-bisphosphate + H2O → D-Glycero-D-manno-heptose 1-phosphate + Phosphate | cytosol | - | gmhB [b0200] | -
D-glycero-D-manno-hepose 1-phosphate adenyltransferase | ATP + D-Glycero-D-manno-heptose 1-phosphate + H+ → ADP-D-glycero-D-manno-heptose + Diphosphate | cytosol | 2.7.7.70 | hldE [b3052] | -
ADP-D-glycero-D-manno-heptose epimerase | ADP-D-glycero-D-manno-heptose → ADP-L-glycero-D-manno-heptose | cytosol | 5.1.3.20 | rfaD [b3619] | -

Subsystem: Cell Envelope Biosynthesis